Threonine and Lysine Metabolism in Escherichia coli UMN026
Subsystem of iECUMN_1333, a genome-scale metabolic model of Escherichia coli UMN026. It holds 19 reactions and 19 genes.

1. Aspartate kinase (ASPK), EC 2.7.2.4
   L-Aspartate + ATP <-> 4-Phospho-L-aspartate + ADP  (cytosol)
   Genes: thrA [ECUMN_0002] or metL [ECUMN_4470] or lysC [ECUMN_4557]
   Rhea 23779, 23777; KEGG R00480; MetaNetX MNXR96085

2. Aspartate-semialdehyde dehydrogenase (ASAD), EC 1.2.1.11
   L-Aspartate 4-semialdehyde + NADP+ + Phosphate <-> 4-Phospho-L-aspartate + H+ + NADPH  (cytosol)
   Genes: asd [ECUMN_3897]
   Rhea 24285, 24284; KEGG R02291; MetaNetX MNXR96039

3. L-allo-threonine dehydrogenase (ATHRDHr), EC 1.1.1.381
   L-Allo-threonine + NADP+ <-> L-2-Amino-3-oxobutanoate + H+ + NADPH  (cytosol)
   Genes: ydfG [ECUMN_1806]
   Rhea 30057, 30058; KEGG R10851; MetaNetX MNXR96121

4. L-2-amino-3-oxobutanoate decarboxylation (spontaneous) (AOBUTDs), EC 1.1.1.381
   L-2-Amino-3-oxobutanoate + H+ -> Aminoacetone + CO2  (cytosol)
   Genes: none (spontaneous)
   Rhea 25654, 25655; KEGG R03758; MetaNetX MNXR95851

5. Aminopropanol dehydrogenase reversible (APPLDHr), EC 2.3.1.37, 1.1.1.75
   Aminoacetone + H+ + NADH <-> 1-Aminopropan-2-ol + NAD+  (cytosol)
   Genes: gldA [ECUMN_4477]
   Rhea 16520, 16519; KEGG R03759; MetaNetX MNXR95894

6. Homoserine dehydrogenase (NADPH) (HSDy), EC 1.1.1.3
   L-Homoserine + NADP+ <-> L-Aspartate 4-semialdehyde + H+ + NADPH  (cytosol)
   Genes: metL [ECUMN_4470] or thrA [ECUMN_0002]
   Rhea 15761, 15764; KEGG R01775; MetaNetX MNXR100734

7. Dihydrodipicolinate synthase (DHDPS)
   L-Aspartate 4-semialdehyde + Pyruvate -> 2,3-Dihydrodipicolinate + 2 H2O + H+  (cytosol)
   Genes: dapA [ECUMN_2791]
   Rhea 14846, 14848; MetaNetX MNXR125801

8. Dihydrodipicolinate reductase (NADPH) (DHDPRy), EC 1.3.1.26
   2,3-Dihydrodipicolinate + H+ + NADPH -> NADP+ + 2,3,4,5-Tetrahydrodipicolinate  (cytosol)
   Genes: dapB [ECUMN_0032]
   MetaNetX MNXR134418

9. Tetrahydrodipicolinate succinylase (THDPS), EC 2.3.1.117
   H2O + Succinyl-CoA + 2,3,4,5-Tetrahydrodipicolinate -> CoA + N-Succinyl-2-L-amino-6-oxoheptanedioate  (cytosol)
   Genes: dapD [ECUMN_0162]
   Rhea 17325, 17327; KEGG R04365; MetaNetX MNXR104806

10. Succinyldiaminopimelate transaminase (SDPTA), EC 2.6.1.17
   2-Oxoglutarate + N-Succinyl-LL-2,6-diaminoheptanedioate <-> L-Glutamate + N-Succinyl-2-L-amino-6-oxoheptanedioate  (cytosol)
   Genes: argD [ECUMN_3822]
   Rhea 11960, 11961; KEGG R04475; MetaNetX MNXR104301

11. Homoserine kinase (HSK), EC 2.7.1.39
   ATP + L-Homoserine -> ADP + H+ + O-Phospho-L-homoserine  (cytosol)
   Genes: thrB [ECUMN_0003]
   Rhea 13985, 13987; KEGG R01771; MetaNetX MNXR100737

12. Threonine synthase (THRS), EC 4.2.3.1
   H2O + O-Phospho-L-homoserine -> Phosphate + L-Threonine  (cytosol)
   Genes: thrC [ECUMN_0004]
   Rhea 10842, 10841; KEGG R01466; MetaNetX MNXR104846

13. Threonine aldolase (THRA), EC 4.1.2.5, 4.1.2.48
   L-Threonine -> Acetaldehyde + Glycine  (cytosol)
   Genes: glyA [ECUMN_2871] or ltaE [ECUMN_1065]
   Rhea 19625, 19626; KEGG R00751; MetaNetX MNXR104833

14. Phospho-L-threonine phosphatase (periplasmic) (PTHRpp), EC 3.1.3
   H2O + L-Threonine O-3-phosphate -> Phosphate + L-Threonine  (periplasm)
   Genes: aphA [ECUMN_4591]
   Rhea 30582, 30580; MetaNetX MNXR103332

15. Succinyl-diaminopimelate desuccinylase (SDPDS), EC 3.5.1.18
   H2O + N-Succinyl-LL-2,6-diaminoheptanedioate -> LL-2,6-Diaminoheptanedioate + Succinate  (cytosol)
   Genes: dapE [ECUMN_2784]
   Rhea 22611, 22608; KEGG R02734; MetaNetX MNXR104300

16. Diaminopimelate epimerase (DAPE), EC 5.1.1.7
   LL-2,6-Diaminoheptanedioate <-> Meso-2,6-Diaminoheptanedioate  (cytosol)
   Genes: dapF [ECUMN_4334]
   Rhea 15396, 15395; KEGG R02735; MetaNetX MNXR97143

17. Diaminopimelate decarboxylase (DAPDC), EC 4.1.1.20
   Meso-2,6-Diaminoheptanedioate + H+ -> CO2 + L-Lysine  (cytosol)
   Genes: lysA [ECUMN_3166]
   Rhea 15101, 15104; KEGG R00451; MetaNetX MNXR97141

18. Lysine decarboxylase (LYSDC), EC 4.1.1.18
   H+ + L-Lysine -> 1,5-Diaminopentane + CO2  (cytosol)
   Genes: ldcC [ECUMN_0183]
   Rhea 22353, 22354; KEGG R00462; MetaNetX MNXR101256

19. L-allo-Threonine Aldolase (THRA2)
   L-Allo-threonine -> Acetaldehyde + Glycine  (cytosol)
   Genes: glyA [ECUMN_2871] or ltaE [ECUMN_1065]

Genes: gldA, thrA, metL, lysC, asd, ydfG, lysA, dapF, dapB, dapA, thrB, ldcC, aphA, dapE, argD, dapD, glyA, ltaE, thrC